Other reactions (pathway) (part 10 of 11)

ModelSEED model template for archaea, version 6. Each reaction is followed by the functional roles that bring it into a model.

2-Oxoglutarate + Cadaverine <=> H2O + L-Glutamate + Piperideine (rxn12741; gapfilling)
2 H2O + NAD + Piperideine <=> NADH + 2 H+ + 5-Aminopentanoate (rxn12742; gapfilling)
2-Oxoglutarate + D-Lysine <=> D-Glutamate + 2-Oxo-6-aminocaproate (rxn12743; gapfilling)
Pyruvate + D-Lysine <=> D-Alanine + 2-Oxo-6-aminocaproate (rxn12744; gapfilling)
3-Oxoadipyl-CoA + H2 => 5 H+ + (3S)-3-Hydroxyadipyl-CoA (rxn12773; gapfilling)
NAD + CoA + 2-Oxobutyrate <=> NADH + CO2 + Propionyl-CoA (rxn12777; gapfilling)
H2O + ATP + 2 NAD + H2S + Dethiobiotin => 2 NADH + PPi + AMP + 3 H+ + BIOT (rxn12868; gapfilling)
2 H2O + 2 ATP + CO2 + L-Glutamine => 2 ADP + Phosphate + L-Glutamate + 3 H+ + Carbamoylphosphate (rxn12881; gapfilling)
2 Cytochrome c3+ + Lactate <=> Pyruvate + 2 H+ + 2 Cytochrome c2+ (rxn12893; gapfilling)
H2O + ATP + CO2 + Urea => ADP + Phosphate + 2 H+ + Allophanate (rxn12897; gapfilling)
NADPH + O2 + 5,7,24(28)-Ergostatrienol => 2 H2O + NADP + 5,7,22,24(28)-Ergostatetraenol (rxn12919; gapfilling)
CoA + Decanoyl-ACP <=> Decanoyl-CoA + ACP (rxn12931; gapfilling)
CoA + Dodecanoyl-ACP <=> Lauroyl-CoA + ACP (rxn12933; gapfilling)
H2O + (R)-S-Lactoylglutathione <=> GSH + H+ + Lactate (rxn12983; gapfilling)
ATP + beta-D-Glucose => ADP + H+ + D-glucose-6-phosphate (rxn12995; gapfilling)
6 ATP + L-Inositol => 6 ADP + Phytate (rxn13012; gapfilling)
NADH + alpha-D-Glutamyl phosphate => NAD + Phosphate + L-Glutamate5-semialdehyde (rxn13071; gapfilling)
NADPH + alpha-D-Glutamyl phosphate => NADP + Phosphate + L-Glutamate5-semialdehyde (rxn13072; gapfilling)
3 H2O + GTP => 3 Phosphate + 3 H+ + Guanosine (rxn13139; gapfilling)
3 H2O + dGTP => 3 Phosphate + 3 H+ + Deoxyguanosine (rxn13140; gapfilling)
H2O + NAD + L-Threonine <=> NADH + Acetate + Glycine + 2 H+ (rxn13143; gapfilling)
H2O + Pyruvate + H+ + Glyceraldehyde3-phosphate => Phosphate + CO2 + 1-Deoxy-D-xylulose (rxn13147; gapfilling)
2 O2 + 2 CoA + 2 CO2 + Pimeloyl-CoA => 2 H2O + 2 H+ + 3 Malonyl-CoA (rxn13149; gapfilling)
2 H2O + ATP + 10-Formyltetrahydrofolate => O2 + ADP + Phosphate + H+ + 5-Methyltetrahydrofolate (rxn13150; gapfilling)
H2O + 3-Hydroxykynurenine <=> L-Alanine + H+ + 3-Hydroxyanthranilate (rxn13182; gapfilling)
S-Adenosyl-L-methionine + 3-Isopropylmalate <=> S-Adenosyl-homocysteine + 3-isopropylmalate-methyl-ester (rxn13200; gapfilling)
H+ + 3-Methyl-2-oxobutanoate => CO2 + 2-methylpropanal (rxn13203; gapfilling)
H+ + 4MOP => CO2 + 3-Methylbutanal (rxn13209; gapfilling)
2 Acetaldehyde <=> ACTN (rxn13211; gapfilling)
H2O + Isoamyl acetate <=> Acetate + H+ + Isoamyl alcohol (rxn13215; gapfilling)
H2O + isobutyl acetate <=> Acetate + H+ + Isobutyl alcohol (rxn13216; gapfilling)
NADH + H+ + 2-Methylbutanal <=> NAD + 2-methyl-1-butanol (rxn13222; gapfilling)
NADPH + H+ + 2-Methylbutanal <=> NADP + 2-methyl-1-butanol (rxn13223; gapfilling)
NADH + H+ + 2-methylpropanal <=> NAD + Isobutyl alcohol (rxn13224; gapfilling)
NADPH + H+ + 2-methylpropanal <=> NADP + Isobutyl alcohol (rxn13225; gapfilling)
NADPH + H+ + alpha-Tolualdehyde <=> NADP + 2-phenylethanol (rxn13226; gapfilling)
NADH + O2 + 5,7,24(28)-Ergostatrienol => 2 H2O + NAD + 5,7,22,24(28)-Ergostatetraenol (rxn13234; gapfilling)
NADPH + H+ + 2 N-Formyl-L-tyrosine <=> NADP + N,N-bisformyl-dityrosine (rxn13363; gapfilling)
Acetyl-CoA + Isoamyl alcohol => CoA + Isoamyl acetate (rxn13368; gapfilling)
Acetyl-CoA + 2-methyl-1-butanol => CoA + 2-methylbutyl acetate (rxn13369; gapfilling)
Acetyl-CoA + Isobutyl alcohol => CoA + isobutyl acetate (rxn13370; gapfilling)
Acetyl-CoA + 2-phenylethanol => CoA + Phenethyl acetate (rxn13371; gapfilling)
ATP + Phytate => ADP + 5-PP-InsP5 (rxn13385; conditional)
Pyruvate + H+ + Acetaldehyde => CO2 + ACTN (rxn13394; gapfilling)
NADH + O2 + H+ + Supraene => H2O + NAD + Squalene 2,3-oxide (rxn13399; gapfilling)
L-Tyrosine + 10-Formyltetrahydrofolate <=> H+ + Tetrahydrofolate + N-Formyl-L-tyrosine (rxn13410; gapfilling)
NAD + 3-Hydroxy-2-methyl-butyryl-CoA <=> NADH + 2 H+ + 2-Methylacetoacetyl-CoA (rxn13419; gapfilling)
H2O + H+ + Crotonyl-CoA <=> 3-Hydroxybutyryl-CoA (rxn13420; gapfilling)
NAD + 3-Hydroxybutyryl-CoA <=> NADH + 2 H+ + Acetoacetyl-CoA (rxn13421; gapfilling)
NAD + 3-Hydroxyisobutyrate <=> NADH + H+ + R-Methylmalonate-semialdehyde (rxn13422; gapfilling)
CO2 + Hexacosanoyl-CoA <=> H+ + carboxy hexacosanoyl-CoA (rxn13423; gapfilling)
H2O + Methyl-isoaconitate <=> Methylisocitrate (rxn13424; gapfilling)
H+ + 1-hexadecanoyl-sn-glycerol 3-phosphate + 10methyl stearyoyl-ACP => ACP + 1-2-sn-glycerol-3-phosphate-C16-C19 (rxn13425; gapfilling)
H+ + 1-Acyl-sn-glycerol 3-phosphate (branched C19:0) + 10methyl stearyoyl-ACP => ACP + 1-2-sn-glycerol-3-phosphate-C19-C19 (rxn13426; gapfilling)
Acetyl-CoA + H+ + Butyrate <=> Acetate + Butyrate-Coa (rxn13427; gapfilling)
NAD + Butyrate-Coa <=> NADH + 2 H+ + Crotonyl-CoA (rxn13429; gapfilling)
H2O + cdp diacylglycerol (C16:0, C19:0) <=> CMP + H+ + 1-2-sn-glycerol-3-phosphate-C16-C19 (rxn13430; gapfilling)
H2O + cdp diacylglycerol (C19:0, C19:0) <=> CMP + H+ + 1-2-sn-glycerol-3-phosphate-C19-C19 (rxn13431; gapfilling)
NADPH + H+ + Malonyl-acyl-carrierprotein- + docosanoyl-ACP => H2O + NADP + CO2 + ACP + cis-21-tetracosanoyl-ACP (rxn13432; gapfilling)
NADPH + H+ + Malonyl-acyl-carrierprotein- + eicosanoyl-ACP => H2O + NADP + CO2 + ACP + cis-19-docosanoyl-ACP (rxn13433; gapfilling)
NADPH + H+ + Malonyl-acyl-carrierprotein- + cis-21-C38oyl-ACP => H2O + NADP + CO2 + ACP + cis-21-cis-37--C38oyl-ACP (rxn13434; gapfilling)
NADPH + H+ + Malonyl-acyl-carrierprotein- + cis-19-C40oyl-ACP => H2O + NADP + CO2 + ACP + cis-19-cis-39-C42oyl-ACP (rxn13435; gapfilling)
NADPH + H+ + Malonyl-acyl-carrierprotein- + cis-19-C42oyl-ACP => H2O + NADP + CO2 + ACP + cis-19-cis-41-C44oyl-ACP (rxn13436; gapfilling)
NADPH + H+ + Malonyl-acyl-carrierprotein- + cis-C38oyl-ACP => H2O + NADP + CO2 + ACP + cis-19-cis-37-C38oyl-ACP (rxn13437; gapfilling)
L-Inositol + CDP-1,2-dihexadecanoylglycerol <=> CMP + H+ + phosphatidyl-1D-myo-inositol-C160 (rxn13438; gapfilling)
2 S-Adenosyl-L-methionine + cis-21-cis-37--C52oyl-ACP <=> 2 S-Adenosyl-homocysteine + 2 H+ + alpha-meroacyl-1-ACP-2-cyclopropane-rings (rxn13441; gapfilling)
S-Adenosyl-L-methionine + cis-21-cis-37--C52oyl-ACP <=> S-Adenosyl-homocysteine + H+ + alpha-meroacyl-3-ACP-2-cyclopropane-rings (rxn13442; gapfilling)
S-Adenosyl-L-methionine + keto-meroacid-3-ACP <=> S-Adenosyl-homocysteine + H+ + cis-cyclopropane-keto-meroacid-1-ACP (rxn13443; gapfilling)
S-Adenosyl-L-methionine + cis-37-C58oyl-ACP <=> S-Adenosyl-homocysteine + H+ + cis-cyclopropane-methoxy-meroacid-1-ACP (rxn13444; gapfilling)
S-Adenosyl-L-methionine + 19-keto-cis-39-C59oyl-ACP <=> S-Adenosyl-homocysteine + H+ + trans-cyclopropane-keto-meroacid-1-ACP (rxn13445; gapfilling)
S-Adenosyl-L-methionine + cis-37-C60oyl-ACP <=> S-Adenosyl-homocysteine + H+ + trans-cyclopropane-methoxy-meroacid-1-ACP (rxn13446; gapfilling)
CTP + 1-2-sn-glycerol-3-phosphate-C16-C19 => PPi + H+ + cdp diacylglycerol (C16:0, C19:0) (rxn13447; gapfilling)
CTP + 1-2-sn-glycerol-3-phosphate-C19-C19 => PPi + H+ + cdp diacylglycerol (C19:0, C19:0) (rxn13448; gapfilling)
NADH + NADPH + 2 H+ + Malonyl-acyl-carrierprotein- + eicosanoyl-ACP => H2O + NAD + NADP + CO2 + ACP + docosanoyl-ACP (rxn13451; gapfilling)
9 NADH + 9 NADPH + 18 H+ + 9 Malonyl-acyl-carrierprotein- + cis-19-docosanoyl-ACP => 9 H2O + 9 NAD + 9 NADP + 9 CO2 + 9 ACP + cis-19-C40oyl-ACP (rxn13452; gapfilling)
10 NADH + 10 NADPH + 20 H+ + 10 Malonyl-acyl-carrierprotein- + cis-19-docosanoyl-ACP => 10 H2O + 10 NAD + 10 NADP + 10 CO2 + 10 ACP + cis-19-C42oyl-ACP (rxn13453; gapfilling)
8 NADH + 8 NADPH + 16 H+ + 8 Malonyl-acyl-carrierprotein- + cis-19-docosanoyl-ACP => 8 H2O + 8 NAD + 8 NADP + 8 CO2 + 8 ACP + cis-C38oyl-ACP (rxn13454; gapfilling)
7 NADH + 7 NADPH + 14 H+ + 7 Malonyl-acyl-carrierprotein- + cis-21-tetracosanoyl-ACP => 7 H2O + 7 NAD + 7 NADP + 7 CO2 + 7 ACP + cis-21-C38oyl-ACP (rxn13455; gapfilling)
7 NADH + 7 NADPH + 14 H+ + 7 Malonyl-acyl-carrierprotein- + cis-19-cis-39-C42oyl-ACP => 7 H2O + 7 NAD + 7 NADP + 7 CO2 + 7 ACP + cis-19-cis-39-C56oyl-ACP (rxn13456; gapfilling)
6 NADH + 6 NADPH + 12 H+ + 6 Malonyl-acyl-carrierprotein- + cis-19-cis-41-C44oyl-ACP => 6 H2O + 6 NAD + 6 NADP + 6 CO2 + 6 ACP + cis-19-cis-41-C56oyl-ACP (rxn13457; gapfilling)
8 NADH + 8 NADPH + 16 H+ + 8 Malonyl-acyl-carrierprotein- + cis-19-cis-37-C38oyl-ACP => 8 H2O + 8 NAD + 8 NADP + 8 CO2 + 8 ACP + cis-19-cis-37-C56oyl-ACP (rxn13458; gapfilling)
6 NADH + 6 NADPH + 12 H+ + 6 Malonyl-acyl-carrierprotein- + cis-21-cis-37--C38oyl-ACP => 6 H2O + 6 NAD + 6 NADP + 6 CO2 + 6 ACP + cis-21-cis-37--C52oyl-ACP (rxn13459; gapfilling)
8 NADH + 8 NADPH + 16 H+ + 8 Malonyl-acyl-carrierprotein- + cis-19-cis-39-C42oyl-ACP => 8 H2O + 8 NAD + 8 NADP + 8 CO2 + 8 ACP + cis-19-cis-39-C58oyl-ACP (rxn13460; gapfilling)
9 NADH + 9 NADPH + 18 H+ + 9 Malonyl-acyl-carrierprotein- + cis-19-cis-37-C38oyl-ACP => 9 H2O + 9 NAD + 9 NADP + 9 CO2 + 9 ACP + cis-19-cis-37-C58oyl-ACP (rxn13461; gapfilling)
AMP + 2 H+ + alpha-meroacyl-1-ACP-2-cyclopropane-rings => ACP + alpha-meroacyl-1-AMP (rxn13462; gapfilling)
AMP + 2 H+ + cis-39-C58oyl-ACP => ACP + cis-39-C58oyl-AMP (rxn13463; gapfilling)
AMP + 2 H+ + alpha-meroacyl-3-ACP-2-cyclopropane-rings => ACP + alpha-meroacyl-3-AMP (rxn13464; gapfilling)
AMP + 2 H+ + cis-cyclopropane-methoxy-meroacid-1-ACP => ACP + cis-cyclopropane-methoxy-meroacid-1-AMP (rxn13465; gapfilling)
AMP + 2 H+ + trans-cyclopropane-methoxy-meroacid-1-ACP => ACP + trans-cyclopropane-methoxy-meroacid-1-AMP (rxn13466; gapfilling)
AMP + 2 H+ + keto-meroacid-3-ACP => ACP + keto-meroacid-3-AMP (rxn13467; gapfilling)
AMP + 2 H+ + cis-cyclopropane-keto-meroacid-1-ACP => ACP + cis-cyclopropane-keto-meroacid-1-AMP (rxn13468; gapfilling)
AMP + 2 H+ + trans-cyclopropane-keto-meroacid-1-ACP => ACP + trans-cyclopropane-keto-meroacid-1-AMP (rxn13469; gapfilling)
AMP + 2 H+ + keto-meroacid-2-ACP => ACP + keto-meroacid-2-AMP (rxn13470; gapfilling)
AMP + 2 H+ + methoxy-meroacyl-ACP-2 => ACP + methoxy-meroacyl-AMP-2 (rxn13471; gapfilling)
2 NADPH + 3 H+ + D-methylmalonyl-CoA + tri-methyl behenic acid => H2O + 2 NADP + CoA + CO2 + tetra-methyl-lignoceric-acid (rxn13473; gapfilling)
2 NADPH + 3 H+ + D-methylmalonyl-CoA + tetra-methyl-lignoceric-acid => H2O + 2 NADP + CoA + CO2 + penta-methyl hexacosanoate (rxn13474; gapfilling)
2 NADPH + 3 H+ + D-methylmalonyl-CoA + di-methyl behenic acid => H2O + 2 NADP + CoA + CO2 + tri-methyl-lignoceric-acid-TB (rxn13475; gapfilling)
2 NADPH + 3 H+ + D-methylmalonyl-CoA + tri-methyl-lignoceric-acid-TB => H2O + 2 NADP + CoA + CO2 + tetra-methyl hexacosanoate (rxn13476; gapfilling)
S-Adenosyl-L-methionine + 19-keto-cis-41-C57oyl-ACP <=> S-Adenosyl-homocysteine + H+ + keto-meroacid-2-ACP (rxn13479; gapfilling)
S-Adenosyl-L-methionine + cis-41-C58oyl-ACP <=> S-Adenosyl-homocysteine + H+ + methoxy-meroacyl-ACP-2 (rxn13480; gapfilling)
H2O + S-Adenosyl-L-methionine + cis-19-cis-39-C56oyl-ACP <=> S-Adenosyl-homocysteine + H+ + cis-39-C57oyl-ACP (rxn13481; gapfilling)
H2O + S-Adenosyl-L-methionine + cis-19-cis-41-C56oyl-ACP <=> S-Adenosyl-homocysteine + H+ + cis-41-C57oyl-ACP (rxn13482; gapfilling)
NAD + cis-39-C57oyl-ACP <=> NADH + H+ + keto-meroacid-3-ACP (rxn13483; gapfilling)
NAD + cis-41-C57oyl-ACP <=> NADH + H+ + 19-keto-cis-41-C57oyl-ACP (rxn13484; gapfilling)
H2O + S-Adenosyl-L-methionine + cis-19-cis-39-C58oyl-ACP <=> S-Adenosyl-homocysteine + H+ + cis-39-C59oyl-ACP (rxn13485; gapfilling)
NAD + cis-39-C59oyl-ACP <=> NADH + H+ + 19-keto-cis-39-C59oyl-ACP (rxn13486; gapfilling)
ATP + 2 NADP + 3 O2 + 2 L-Lysine + L-Serine + SALC + (R)-3-Hydroxybutanoate + Octanoyl-CoA => 5 H2O + 2 NADPH + ADP + Phosphate + CoA + CO2 + 4 H+ + carboxymycobactin-T--R8-carbon--final-carbon-is-carboxyl-group (rxn13487; gapfilling)
Methyl-Citrate <=> H2O + Methyl-isoaconitate (rxn13488; gapfilling)
H2O + Oxaloacetate + Propionyl-CoA => CoA + H+ + Methyl-Citrate (rxn13489; gapfilling)
H2O + S-Adenosyl-L-methionine + cis-19-cis-37-C56oyl-ACP <=> S-Adenosyl-homocysteine + H+ + cis-37-C57oyl-ACP (rxn13490; gapfilling)
S-Adenosyl-L-methionine + cis-37-C57oyl-ACP <=> S-Adenosyl-homocysteine + H+ + cis-37-C58oyl-ACP (rxn13491; gapfilling)
S-Adenosyl-L-methionine + cis-41-C57oyl-ACP <=> S-Adenosyl-homocysteine + H+ + cis-41-C58oyl-ACP (rxn13492; gapfilling)
S-Adenosyl-L-methionine + cis-39-C57oyl-ACP <=> S-Adenosyl-homocysteine + H+ + cis-39-C58oyl-ACP (rxn13493; gapfilling)
H2O + S-Adenosyl-L-methionine + cis-19-cis-37-C58oyl-ACP <=> S-Adenosyl-homocysteine + H+ + cis-37-C59oyl-ACP (rxn13494; gapfilling)
S-Adenosyl-L-methionine + cis-37-C59oyl-ACP <=> S-Adenosyl-homocysteine + H+ + cis-37-C60oyl-ACP (rxn13495; gapfilling)
NAD + CoA + R-Methylmalonate-semialdehyde <=> NADH + CO2 + Propionyl-CoA (rxn13496; gapfilling)
H2O + phosphatidyl-1D-myo-inositol-C160 <=> H+ + Inositol 1-phosphate + 1,2-Diacyl-sn-glycerol dihexadecanoyl (rxn13518; gapfilling)
H+ + alpha-meroacyl-1-mycolate + Polyprenyl-mannose <=> H2O + alpha-meroacyl-1-mycolate-ppm (rxn13520; gapfilling)
H+ + keto-meroacid-3-mycolate + Polyprenyl-mannose <=> H2O + keto-meroacid-3-mycolate-ppm (rxn13521; gapfilling)
H+ + alpha-meroacyl-3-mycolate + Polyprenyl-mannose <=> H2O + alpha-meroacyl-3-mycolate-ppm (rxn13522; gapfilling)
H+ + cis-cyclopropane-methoxy-meroacid-1-mycolate + Polyprenyl-mannose <=> H2O + cis-cyclopropane-methoxy-meroacid-1-mycolate-ppm (rxn13523; gapfilling)
H+ + Polyprenyl-mannose + trans-cyclopropane-methoxy-meroacid-1-mycolate <=> H2O + trans-cyclopropane-methoxy-meroacid-1-mycolate-ppm (rxn13524; gapfilling)
H+ + methoxy-meroacid-2-mycolate + Polyprenyl-mannose <=> H2O + methoxy-meroacid-2-mycolate-ppm (rxn13525; gapfilling)
H+ + methoxy-meroacid-3-mycolate + Polyprenyl-mannose <=> H2O + methoxy-meroacid-3-mycolate-ppm (rxn13526; gapfilling)
H+ + cis-cyclopropane-keto-meroacid-1-mycolate + Polyprenyl-mannose <=> H2O + cis-cyclopropane-keto-meroacid-1-mycolate-ppm (rxn13527; gapfilling)
H+ + Polyprenyl-mannose + trans-cyclopropane-keto-meroacid-1-mycolate <=> H2O + trans-cyclopropane-keto-meroacid-1-mycolate-ppm (rxn13528; gapfilling)
H+ + keto-meroacid-2-mycolate + Polyprenyl-mannose <=> H2O + keto-meroacid-2-mycolate-ppm (rxn13529; gapfilling)
alpha1-trehalose-monomyclolate + cis-methoxy1-trehalose-monomyclolate <=> TRHL + trehalose-dimycolate--alpha-mycolate--methoxymycolate-tdm1 (rxn13533; gapfilling)
alpha1-trehalose-monomyclolate + trans-methoxy-1-trehalose-monomyclolate <=> TRHL + trehalose-dimycolate--alpha-mycolate--methoxymycolate-tdm2 (rxn13534; gapfilling)
alpha1-trehalose-monomyclolate + cis-keto1-trehalose-monomyclolate <=> TRHL + trehalose-dimycolate--alpha-mycolate--ketomycolate-tdm3 (rxn13535; gapfilling)
alpha1-trehalose-monomyclolate + trans-keto-1-trehalose-monomyclolate <=> TRHL + trehalose-dimycolate--alpha-mycolate--methoxymycolate-tdm4 (rxn13536; gapfilling)
TRHL + trehalose-dimycolate--alpha-mycolate--methoxymycolate-tdm1 + trehalose-dimycolate--alpha-mycolate--methoxymycolate-tdm2 <=> 2 H2O + tetramycolyl-hexaarabinoside--tdm1--tdm2-tre---Mtb (rxn13537; gapfilling)
TRHL + trehalose-dimycolate--alpha-mycolate--methoxymycolate-tdm1 + trehalose-dimycolate--alpha-mycolate--ketomycolate-tdm3 <=> 2 H2O + tetramycolyl-hexaarabinoside--tdm1--tdm3--tre---Mtb (rxn13538; gapfilling)
TRHL + trehalose-dimycolate--alpha-mycolate--methoxymycolate-tdm1 + trehalose-dimycolate--alpha-mycolate--methoxymycolate-tdm4 <=> 2 H2O + tetramycolyl-hexaarabinoside--tdm1--tdm4--tre---Mtb (rxn13539; gapfilling)
TRHL + trehalose-dimycolate--alpha-mycolate--methoxymycolate-tdm2 + trehalose-dimycolate--alpha-mycolate--ketomycolate-tdm3 <=> 2 H2O + tetramycolyl-hexaarabinoside--tdm2--tdm3--tre---Mtb (rxn13540; gapfilling)
TRHL + trehalose-dimycolate--alpha-mycolate--methoxymycolate-tdm2 + trehalose-dimycolate--alpha-mycolate--methoxymycolate-tdm4 <=> 2 H2O + tetramycolyl-hexaarabinoside--tdm2--tdm4--tre---Mtb (rxn13541; gapfilling)
TRHL + trehalose-dimycolate--alpha-mycolate--ketomycolate-tdm3 + trehalose-dimycolate--alpha-mycolate--methoxymycolate-tdm4 <=> 2 H2O + tetramycolyl-hexaarabinoside--tdm3--tdm4--tre---Mtb (rxn13542; gapfilling)
H2O + alpha1-trehalose-monomyclolate-phosphate => Phosphate + H+ + alpha1-trehalose-monomyclolate (rxn13549; gapfilling)
H2O + cis-methoxy1-trehalose-monomyclolate-phosphate => Phosphate + H+ + cis-methoxy1-trehalose-monomyclolate (rxn13550; gapfilling)
H2O + trans-methoxy-1-trehalose-monomyclolate-phosphate => Phosphate + H+ + trans-methoxy-1-trehalose-monomyclolate (rxn13551; gapfilling)
H2O + cis-keto1-trehalose-monomyclolate-phosphate => Phosphate + H+ + cis-keto1-trehalose-monomyclolate (rxn13552; gapfilling)
H2O + trans-keto-1-trehalose-monomyclolate-phosphate => Phosphate + H+ + trans-keto-1-trehalose-monomyclolate (rxn13553; gapfilling)
H+ + Trehalose 6-phosphate + alpha-meroacyl-1-mycolate-ppm <=> alpha1-trehalose-monomyclolate-phosphate + Polyprenyl-mannose (rxn13554; gapfilling)
H+ + Trehalose 6-phosphate + cis-cyclopropane-methoxy-meroacid-1-mycolate-ppm <=> cis-methoxy1-trehalose-monomyclolate-phosphate + Polyprenyl-mannose (rxn13555; gapfilling)
H+ + Trehalose 6-phosphate + trans-cyclopropane-methoxy-meroacid-1-mycolate-ppm <=> Polyprenyl-mannose + trans-methoxy-1-trehalose-monomyclolate-phosphate (rxn13556; gapfilling)
H+ + Trehalose 6-phosphate + cis-cyclopropane-keto-meroacid-1-mycolate-ppm <=> cis-keto1-trehalose-monomyclolate-phosphate + Polyprenyl-mannose (rxn13557; gapfilling)
H+ + Trehalose 6-phosphate + trans-cyclopropane-keto-meroacid-1-mycolate-ppm <=> Polyprenyl-mannose + trans-keto-1-trehalose-monomyclolate-phosphate (rxn13558; gapfilling)
2 H+ + Nitrite + 3 Ubiquinol-8 <=> 2 H2O + NH3 + 3 Ubiquinone-8 (rxn13647; gapfilling)
2 H+ + Nitrite + 3 Menaquinol 8 <=> 2 H2O + NH3 + 3 Menaquinone 8 (rxn13648; gapfilling)
H2O + 5'-Deoxyadenosine <=> Adenine + 5-Deoxy-D-ribose (rxn13649; gapfilling)
S-Adenosyl-L-methionine + 2dmmq7 <=> S-Adenosyl-homocysteine + H+ + Menaquinone 7 (rxn13661; gapfilling)
S-Adenosyl-L-methionine + Menaquinone 7 <=> S-Adenosyl-homocysteine + H+ + methylmenaquinone 7 (rxn13662; gapfilling)
6 NADPH + 6 H+ + 3 Malonyl-acyl-carrierprotein- + Iso-C7:0 ACP => 3 H2O + 6 NADP + 3 CO2 + 3 ACP + Iso-C13:0 ACP (rxn13666; gapfilling)
8 NADPH + 8 H+ + 4 Malonyl-acyl-carrierprotein- + Iso-C6:0 ACP => 4 H2O + 8 NADP + 4 CO2 + 4 ACP + Iso-C14:0 ACP (rxn13667; gapfilling)
8 NADPH + 8 H+ + 4 Malonyl-acyl-carrierprotein- + Iso-C7:0 ACP => 4 H2O + 8 NADP + 4 CO2 + 4 ACP + iso-C15:0 ACP (rxn13668; gapfilling)
10 NADPH + 10 H+ + 5 Malonyl-acyl-carrierprotein- + Fatty Acid (n-C5:0 ACP) => 5 H2O + 10 NADP + 5 CO2 + 5 ACP + pentadecanoyl-ACP (n-C15:0ACP) (rxn13669; gapfilling)
10 NADPH + 10 H+ + 5 Malonyl-acyl-carrierprotein- + Iso-C6:0 ACP => 5 H2O + 10 NADP + 5 CO2 + 5 ACP + Iso-C16:0 ACP (rxn13671; gapfilling)
10 NADPH + 10 H+ + 5 Malonyl-acyl-carrierprotein- + Iso-C7:0 ACP => 5 H2O + 10 NADP + 5 CO2 + 5 ACP + Iso-C17:0 ACP (rxn13672; gapfilling)
12 NADPH + 12 H+ + 6 Malonyl-acyl-carrierprotein- + Fatty Acid (n-C5:0 ACP) => 6 H2O + 12 NADP + 6 CO2 + 6 ACP + heptadecanoyl-ACP (n-C17:0ACP) (rxn13673; gapfilling)
S-Dihydroorotate + Menaquinone 7 <=> Orotate + mql7 (rxn13690; gapfilling)
S-Dihydroorotate + methylmenaquinone 7 <=> Orotate + methymenaquinol 7 (rxn13691; gapfilling)
Dodecanoyl-ACP + Kdo8N-lipid IV(A) => ACP + Kdo8N-lipid IV(A) with laurate (rxn13695; gapfilling)
Myristoyl-ACP + Kdo8N-lipid IV(A) with laurate => ACP + Kdo8N-lipid (A) (rxn13696; gapfilling)
Glycerol-3-phosphate + methylmenaquinone 7 <=> Glycerone-phosphate + methymenaquinol 7 (rxn13709; gapfilling)
Butyryl-CoA + 4-Hydroxybutanoate <=> Butyrate + 4-Hydroxybutyryl-CoA (rxn13713; gapfilling)
D-Lactate + Menaquinone 7 <=> Pyruvate + mql7 (rxn13717; gapfilling)
D-Lactate + methylmenaquinone 7 <=> Pyruvate + methymenaquinol 7 (rxn13718; gapfilling)
L-Lactate + Menaquinone 7 <=> Pyruvate + mql7 (rxn13719; gapfilling)
L-Lactate + methylmenaquinone 7 <=> Pyruvate + methymenaquinol 7 (rxn13720; gapfilling)
NADH + H+ + methylmenaquinone 7 <=> NAD + methymenaquinol 7 (rxn13728; gapfilling)
H+ + Riboflavin <=> Dimethylbenzimidazole + Unknown Product (rxn13731; gapfilling)
L-Proline + Ubiquinone-8 => H+ + 1-Pyrroline-5-carboxylate + Ubiquinol-8 (rxn13741; conditional)
  requires: Proline dehydrogenase (EC 1.5.5.2)
L-Aspartate + Menaquinone 7 <=> H+ + Iminoaspartate + mql7 (rxn13760; gapfilling)
L-Aspartate + methylmenaquinone 7 <=> H+ + Iminoaspartate + methymenaquinol 7 (rxn13761; gapfilling)
DMAP => Phosphate + Isoprene (rxn13774; gapfilling)
Formate + Oxidizedferredoxin => CO2 + H+ + Reducedferredoxin (rxn13775; gapfilling)
H2O + O2 + 1,3-Propanediamine => NH3 + H2O2 + H+ + 3-aminopropanaldehyde (rxn13786; gapfilling)
H2O + NAD + 3-aminopropanaldehyde <=> NADH + H+ + beta-Alanine (rxn13795; gapfilling)
Pyridoxal phosphate + L-Glutamate <=> 2-Oxoglutarate + Pyridoxamine phosphate (rxn13803; gapfilling)
Acetyl-ACP + Epimerized Alginate Dimer => ACP + Acetylated Alginate (rxn13806; gapfilling)
3 (2,3-Dihydroxybenzoyl)adenylate + 3 (L-Seryl)adenylate <=> 6 AMP + 9 H+ + Enterobactin (rxn13827; conditional)
  requires: 4'-phosphopantetheinyl transferase entD (EC 2.7.8.-) AND 4'-phosphopantetheinyl transferase (EC 2.7.8.-) [enterobactin] siderophore
Undecaprenylphosphate + UDP-N-acetyl fucosamine <=> UMP + Fuc2NAc-PP-Undecaprenyl (rxn13833; gapfilling)
NAD + Palmitoyl-ACP <=> NADH + H+ + Hexadecenoyl-ACP (rxn13838; gapfilling)
R-3-hydroxypalmitoyl-acyl-carrierprotein- <=> H2O + Hexadecenoyl-ACP (rxn13840; gapfilling)
H+ + Anthranilate + 3-oxodecanoyl-acp => H2O + CO2 + ACP + 2-heptyl-4-quinolone (rxn13841; gapfilling)
HMA <=> H2O + Tetradecenoyl-ACP (rxn13846; gapfilling)
Acetyl-CoA + Glycine + H2 => CoA + L-Threonine (rxn13847; gapfilling)
NADH + 2 H+ + Tetradecenoyl-ACP <=> NAD + Myristoyl-ACP (rxn13850; gapfilling)
2 Dodecanoyl-ACP + Pseudomonas aeruginosa Lipid A precursor => 2 ACP + Pseudomonas aeruginosa Lipid A (rxn13873; gapfilling)
ribose-5-phosphate <=> Formate + H+ + 3-4-dihydroxy-2-butanone4-phosphate (rxn13905; gapfilling)
H2O + FAD + H+ + Spermidine <=> 4-Aminobutanal + 1,3-Propanediamine + FADH2 (rxn13906; gapfilling)
Acetyl-ACP + UDP-N-acetyl-D-mannosamine (2NAc3N) acid => ACP + UDP-N-acetyl-D-manosamine (2NAc3NAc) acid (rxn13913; gapfilling)
O2 + FADH2 + 2-heptyl-4-quinolone => H2O + FAD + H+ + 2-heptyl-3-hydroxy-4-quinolone (rxn13925; gapfilling)
Isopentenyldiphosphate + ditrans,hexacis-Nonaprenyl diphosphate => PPi + 3 H+ + all trans Decaprenyl diphosphate (rxn13957; conditional)
  requires: Undecaprenyl diphosphate synthase (EC 2.5.1.31)
2 NADPH + 2 O2 + 2 H+ + L-Tyrosine => 3 H2O + 2 NADP + CO2 + (Z)-4-Hydroxyphenylacetaldehyde-oxime (rxn13966; conditional)
UDP-glucose + 2-Coumarate <=> UDP + beta-D-Glucosyl-2-coumarate (rxn13978; gapfilling)
ATP + N-Acetyl-D-glucosamine => ADP + H+ + N-Acetyl-D-glucosamine1-phosphate (rxn13990; conditional)
Isopentenyldiphosphate + ditrans,pentacis-Octaprenyl diphosphate => PPi + H+ + ditrans,hexacis-Nonaprenyl diphosphate (rxn14011; conditional)
  requires: Undecaprenyl diphosphate synthase (EC 2.5.1.31)
Glycerol-3-phosphate + Q <=> Glycerone-phosphate + QH2 (rxn14017; conditional)
2 NADP + Aniline + p-Amino-N,N-dimethylaniline <=> 2 NADPH + 2 H+ + Methyl yellow (rxn14023; conditional)
  requires: Azoreductase (EC 1.7.1.6) OR Azoreductase
H2O + ADP-D-ribosyl-[dinitrogen reductase] <=> ADPribose + [Dinitrogen reductase] (rxn14034; conditional)
Isopentenyldiphosphate + ditrans,tetracis-Heptaprenyl diphosphate => PPi + H+ + ditrans,pentacis-Octaprenyl diphosphate (rxn14040; conditional)
  requires: Undecaprenyl diphosphate synthase (EC 2.5.1.31)
NADPH + O2 + H+ + 7alpha-Hydroxycholest-4-en-3-one => H2O + NADP + 4-Cholesten-7alpha,12alpha-diol-3-one (rxn14052; gapfilling)
NADP + L-Sorbosonate <=> NADPH + H+ + 2,5-diketo-D-gluconate (rxn14063; gapfilling)
O2 + 2 o-Aminophenol => 2 H2O + 2 1,2-Benzoquinone monoimine (rxn14084; conditional)
H+ + Malonate + Acetyl-ACP <=> Acetate + Malonyl-acyl-carrierprotein- (rxn14087; conditional)
DMAPP + Leachianone G => PPi + H+ + Sophoraflavanone G (rxn14090; conditional)
ADP + Sucrose <=> D-Fructose + ADPglucose (rxn14104; conditional)
dTDP-4-oxo-2,6-dideoxy-D-glucose <=> dTDP-4-oxo-2,6-dideoxy-L-mannose (rxn14112; conditional)
FAD + H+ + GLCN <=> FADH2 + 2-Keto-D-gluconic acid (rxn14117; gapfilling)
Acetyl-CoA + Aniline => CoA + Acetanilide (rxn14131; gapfilling)
H2O + cdiGMP <=> H+ + 5'-Phosphoguanylyl(3'->5')guanosine (rxn14146; conditional)
  requires: c-di-GMP phosphodiesterase (EC 3.1.4.52) => PdeL OR c-di-GMP phosphodiesterase (EC 3.1.4.52) => PdeC OR c-di-GMP phosphodiesterase (EC 3.1.4.52) => PdeI OR c-di-GMP phosphodiesterase (EC 3.1.4.52) => PdeH OR c-di-GMP phosphodiesterase (EC 3.1.4.52) => PdeA OR c-di-GMP phosphodiesterase (EC 3.1.4.52) => PdeD OR c-di-GMP phosphodiesterase (EC 3.1.4.52) => biofilm repressor MbaM OR c-di-GMP phosphodiesterase (EC 3.1.4.52) => PdeK OR c-di-GMP phosphodiesterase (EC 3.1.4.52) => Heme-regulated, oxygen sensor PdeO OR c-di-GMP phosphodiesterase (EC 3.1.4.52) => PdeR
NADP + L-Idonate <=> NADPH + H+ + L-Sorbosonate (rxn14148; gapfilling)
NADPH + 2 Oxidizedferredoxin => NADP + H+ + 2 Reducedferredoxin (rxn14159; conditional)
  requires: Ferredoxin--NADP(+) reductase (EC 1.18.1.2) OR Ferredoxin / Ferredoxin--NADP(+) reductase, actinobacterial (eukaryote-like) type (EC 1.18.1.2)
NADP + GLCN <=> NADPH + H+ + 2-Keto-D-gluconic acid (rxn14160; gapfilling)
H2O + 2-Aminobut-2-enoate <=> NH3 + 2-Oxobutyrate (rxn14167; conditional)
H2O + Nitrite + 2 Cytochrome c3+ <=> 2 H+ + 2 Cytochrome c2+ + Nitrate (rxn14173; conditional)
O2 + 2 Nitrite => 2 Nitrate (rxn14184; gapfilling)
NADPH + O2 + H+ + Flavaprenin => H2O + NADP + Leachianone G (rxn14186; conditional)
2 NADPH + 2 O2 + L-Phenylalanine + 2 H+ => 3 H2O + 2 NADP + CO2 + (Z)-Phenylacetaldehyde oxime (rxn14209; conditional)
ATP + 2-Keto-D-gluconic acid => ADP + 6-Phospho-2-dehydro-D-gluconate (rxn14220; gapfilling)
NADP + Hexadecanal <=> NADPH + H+ + Hexadecenal (rxn14226; gapfilling)
Glycerol-3-phosphate + Chinone <=> Glycerone-phosphate + Quinol (rxn14229; conditional)
Acetyl-CoA + D-Alanine => CoA + 2-Amino-4-oxopentanoate (rxn14242; conditional)
H2O + Dehydroalanine <=> NH3 + Pyruvate (rxn14245; conditional)
Homocysteine <=> H+ + H2S + 2-Aminobut-2-enoate (rxn14246; conditional)
2 H2O + Farnesyldiphosphate => PPi + H+ + Acetone + Geosmin (rxn14255; conditional)
NADPH + O2 + H+ + L-Cysteine + (Z)-Phenylacetaldehyde oxime => 2 H2O + NADP + S-(Phenylacetothiohydroximoyl)-L-cysteine (rxn14259; gapfilling)
Tropine + Acyl-CoA => CoA + H+ + Tropine ester (rxn14268; conditional)
NADPH + H+ + dTDP-3,4-dioxo-2,6-dideoxy-D-glucose <=> NADP + dTDP-4-oxo-2,6-dideoxy-D-glucose (rxn14275; gapfilling)
NADP + 2-Keto-D-gluconic acid <=> NADPH + H+ + 2,5-diketo-D-gluconate (rxn14298; gapfilling)
NADH + H+ + 3-Sulfopyruvate <=> NAD + 3-Sulfolactate (rxn14302; conditional)
dTDP-4-oxo-2,6-dideoxy-D-glucose <=> dTDP-4-oxo-2,6-dideoxy-L-glucose (rxn14314; gapfilling)
O2 + 2-Oxoglutarate + 5-Hydroxymethyluracil => H2O + CO2 + Succinate + 5-Formyluracil (rxn14323; conditional)
NADPH + O2 + H+ + L-Cysteine + (Z)-4-Hydroxyphenylacetaldehyde-oxime => 2 H2O + NADP + S-(Hydroxyphenylacetothiohydroximoyl)-L-cysteine (rxn14331; gapfilling)
Isopentenyldiphosphate + ditrans,dicis-Pentaprenyl diphosphate => PPi + H+ + ditrans,tricis-Hexaprenyl diphosphate (rxn14333; conditional)
  requires: Undecaprenyl diphosphate synthase (EC 2.5.1.31)
Isopentenyldiphosphate + ditrans,tricis-Hexaprenyl diphosphate => PPi + H+ + ditrans,tetracis-Heptaprenyl diphosphate (rxn14334; conditional)
  requires: Undecaprenyl diphosphate synthase (EC 2.5.1.31)
UDP-glucose + Thiohydroximate <=> UDP + Desulfoglucosinolate (rxn14355; conditional)
L-Methionine <=> MTTL + 2-Aminobut-2-enoate (rxn14359; conditional)
2 H+ [cytosol] + Nitrite [extracellular] + Cytochrome c2+ [cytosol] => H2O [cytosol] + NO [extracellular] + Cytochrome c3+ [cytosol] (rxn14428; conditional)
  requires: Cytochrome cd1 nitrite reductase (EC:1.7.2.1) OR Copper-containing nitrite reductase (EC 1.7.2.1) OR Nitrite reductase (EC 1.7.2.1)
Methanophenazine [cytosol] + H2 [cytosol] + 2 H+ [cytosol] <=> Dihydromethanophenazine [cytosol] + 2 H+ [extracellular] (rxn15961; conditional)
  requires: Methanophenazine hydrogenase large subunit (EC 1.12.98.3) AND Methanophenazine hydrogenase cytochrome b subunit (EC 1.12.98.3) AND Methanophenazine hydrogenase small subunit precursor (EC 1.12.98.3)
(3Z)-Phycoerythrobilin + 2 Oxidizedferredoxin <=> 4 H+ + Biliverdin + 2 Reducedferredoxin (rxn16333; conditional)
  requires: phycoerythrobilin synthase (EC 1.3.7.6)
Sulfite + phosphoserine => Phosphate + L-Cysteate (rxn16371; conditional)
  requires: Cysteate synthase
H2O + H+ + 5-Methylthioadenosine <=> NH3 + 5'-S-Methyl-5'-thioinosine (rxn16503; conditional)
  requires: Methylthioadenosine deaminase (EC 3.5.4.31) OR S-adenosylhomocysteine deaminase (EC 3.5.4.28)
HYXN + methylthioribose-1-phosphate => Phosphate + 5'-S-Methyl-5'-thioinosine (rxn16511; conditional)
  requires: S-methyl-5'-thioinosine phosphorylase (EC 2.4.2.44) AND 5'-methylthioinosine phosphorylase
FADH2 + 4,4'-Diapophytofluene => FAD + Dehydrosqualene + H+ (rxn16565; conditional)
  requires: Dehydrosqualene desaturase (EC 1.3.8.2)
ATP + Molybdopterin <=> PPi + Adenylated molybdopterin (rxn16574; conditional)
  requires: molybdopterin adenylyltransferase (EC 2.7.7.75)
Molybdate + Adenylated molybdopterin => H+ + H2O + AMP + Molybdoenzyme molybdenum cofactor (rxn16583; conditional)
  requires: Molybdopterin molybdenumtransferase (EC 2.10.1.1)
FADH2 + 4,4'-Diapo-zeta-carotene => FAD + 4,4'-Diapophytofluene + H+ (rxn16592; conditional)
  requires: Dehydrosqualene desaturase (EC 1.3.8.2)
FADH2 + 4,4'-Diaponeurosporene => FAD + 4,4'-Diapo-zeta-carotene + H+ (rxn16593; conditional)
  requires: Dehydrosqualene desaturase (EC 1.3.8.2)
NADP + Reduced coenzyme F420 <=> NADPH + H+ + Coenzyme F420 (rxn16596; conditional)
  requires: NADP oxidoreductase, coenzyme F420-dependent
Lipid IV(A) + Undecaprenyl phosphate alpha-L-Ara4N <=> di-trans,poly-cis-Undecaprenyl phosphate + Lipid IIA (rxn16615; conditional)
  requires: Undecaprenyl phosphate-alpha-4-amino-4-deoxy-L-arabinose arabinosyl transferase (EC 2.4.2.43)
NH3 + Toxopyrimidine => H2O + 4-Amino-5-aminomethyl-2-methylpyrimidine (rxn16839; conditional)
  requires: Thiaminase II (EC 3.5.99.2) involved in salvage of thiamin pyrimidine moiety OR Thiaminase II (EC 3.5.99.2) involved in salvage of thiamin pyrimidine moiety, TenA subgroup with Cys in active site OR Thiaminase II (EC 3.5.99.2) involved in salvage of thiamin pyrimidine moiety, TenA subgroup with conserved Glu in active site
H2O + Glyceraldehyde3-phosphate + 2 Oxidizedferredoxin => 3 H+ + 3-Phosphoglycerate + 2 Reducedferredoxin (rxn17211; conditional)
  requires: Glyceraldehyde-3-phosphate: ferredoxin oxidoreductase (EC 1.2.7.6)